Regulon: ZntR regulon
Species: Shewanella sediminis HAW-EB3
Database: RegPrecise 3
Biological process: Zinc resistance; Cadmium resistance
Effector: Zinc ion, (Zn2+); Cadmium, ion (Cd2+)
Regulator family: MerR
Regulator locus tag: Ssed_0445
Regulog: ZntR - Shewanellaceae
Regulator type: Transcription factor
Regulation mode: activator
Size: 2 genes in 1 operons
Method: comparative genomics reconstruction; positions are relative to the first gene's start codon

Regulated operons:
- zntR-PF03773. Site: ACCTTAGATTTAACTCCAAGGT at -73 (score 7.1). Genes: zntR (Ssed_0445): Zinc resistance transcriptional regulator, MerR family; PF03773 (Ssed_0446): Putative permease of unknown function DUF318.
